Relations of Homo sapiens C1QTNF6 in Comparative Toxicogenomics Database, through Pathway Commons
Pathway Commons computed the links between genes from records about chemicals. Many just mean that two genes share a chemical or a treatment in the cited papers.

C1QTNF6 has its expression controlled by INS [PMID 28628672].
C1QTNF6 is affected by 2,3,7,8-tetrachlorodibenzodioxine [PMID 19770486, 26238291, 33387578]; 3-isobutyl-1-methyl-7H-xanthine [PMID 28628672]; 5-aza-2'-deoxycytidine [PMID 18448484, 23300844]; CH-223191 [PMID 28655636]; N(alpha)-methyl-L-tryptophan [PMID 31054353]; acrolein [PMID 32699268]; aflatoxin B1 [PMID 30157460]; aldehyde [PMID 25014914]; alpha-pinene [PMID 32699268]; aristolochic acid A [PMID 33212167]; arsenite(3-) [PMID 19716837]; bazedoxifene [PMID 19914376]; beauvericin [PMID 29203277]; benzo[a]pyrene [PMID 27901495]; beta-naphthoflavone [PMID 32858204]; bisphenol A [PMID 28628672, 31601247]; butanal [PMID 26079696]; cadmium atom [PMID 19716837]; calcitriol [PMID 26485663]; cisplatin [PMID 23300844, 27392435]; dexamethasone [PMID 28628672]; dicrotophos [PMID 28302478]; doxorubicin [PMID 29803840]; fulvestrant [PMID 31601247]; indometacin [PMID 28628672].
C1QTNF6 is affected by lead(0) [PMID 28903495]; methylarsonous acid [PMID 18448484, 19716837]; mifepristone [PMID 17584828]; ozone [PMID 32699268]; pentanal [PMID 26079696]; perfluorohexanesulfonic acid [PMID 25812627]; perfluorononanoic acid [PMID 25812627]; perfluorooctane-1-sulfonic acid [PMID 25812627]; perfluorooctanoic acid [PMID 25812627]; propanal [PMID 26079696]; silicon dioxide [PMID 25895662]; sodium arsenite [PMID 18448484]; sulforaphane [PMID 31838189]; sunitinib [PMID 31533062]; trichostatin A [PMID 18448484]; valproic acid [PMID 29154799]; volatile organic compound [PMID 32699268]; zoledronic acid [PMID 24714768].